MNXR116882: molybdopterin-synthase adenylyltransferase

Reaction: a carboxy-adenylated [small subunit of molybdopterin synthase] + diphosphate = a small subunit of molybdopterin synthase + ATP
Not balanced or not checked.
Compounds:
- a carboxy-adenylated [small subunit of molybdopterin synthase] (MNXM10882; metacycM:Carboxyadenylated-MPT-synthases), C14H18N7O9P*, charge -1, SMILES [*]NCC(=O)NCC(=O)OP(=O)([O-])OC[C@H]1O[C@@H](N2C=NC3=C(N)N=CN=C32)[C@H](O)[C@@H]1O
- diphosphate (MNXM11; chebi:33019), HO7P2, charge -3, SMILES [H]OP(=O)([O-])OP(=O)([O-])[O-]
- a small subunit of molybdopterin synthase (MNXM1089780; metacycM:MPT-Synthase-small-subunits), C4H6N2O3*, charge -1, SMILES [*]NCC(=O)NCC(=O)[O-]
- ATP (MNXM3; chebi:30616), C10H12N5O13P3, charge -4, SMILES NC1=NC=NC2=C1N=CN2[C@@H]1O[C@H](COP(=O)([O-])OP(=O)([O-])OP(=O)([O-])[O-])[C@@H](O)[C@H]1O
EC numbers: 2.7.7.80 (molybdopterin-synthase adenylyltransferase)

The same reaction in each source database:
- MetaCyc RXN-11361: a small subunit of molybdopterin synthase + ATP + H+ => a carboxy-adenylated [small subunit of molybdopterin synthase] + diphosphate
